Reaction: L-methionine S-oxide (MNXM1364200) + Thioredoxin (MNXM741334) = thioredoxin disulfide (MNXM729076) + L-methionine (MNXM738804) + H2O (WATER)
Not balanced or not checked.
Compounds:
- L-methionine S-oxide (MNXM1364200; chebi:17016), C5H11NO3S, charge 0, SMILES CS(=O)CC[C@H](N)C(=O)O
- Thioredoxin (MNXM741334; keggC:C00342), C10H14N4O4S2*4, charge 0, SMILES [*]N[C@@H](CS)C(=O)N[C@@H]([*])C(=O)N[C@@H]([*])C(=O)N[C@@H](CS)C([*])=O
- thioredoxin disulfide (MNXM729076; chebi:18191), C6H8N2O2S2*4, charge 0, SMILES [*]N[C@@H](CSSC[C@H](N[*])C([*])=O)C([*])=O
- L-methionine (MNXM738804; chebi:57844), C5H11NO2S, charge 0, SMILES CSCC[C@H]([NH3+])C(=O)[O-]
- H2O (WATER; mnx:WATER), H2O, charge 0, SMILES [H]O[H]

The same reaction in each source database:
- BiGG: H2O H2O + L-Methionine + Oxidized thioredoxin = Reduced thioredoxin + L Methionine S oxide C5H11NO3S

Names: L methionine S oxide reductase trdrd; L-methionine (S)-S-oxide reductase; L-methionine (R)-S-oxide reductase
EC numbers: 1.8.4.13 (L-methionine (S)-S-oxide reductase); 1.8.4.14 (L-methionine (R)-S-oxide reductase)
Source identifiers: BiGG METSR_S1
MetaNetX MNXR145591
